Target: NT5DC2
Organism: Homo sapiens
Identifier: Q9H857
Protein name: 5'-nucleotidase domain-containing protein 2

Regulation collected from pathway and interaction resources:
- E2F4 (Transcription factor E2F4) regulates transcription of NT5DC2 [HTRIdb; PMID 17531812]

Intercellular roles and location: intracellular